# MSH4-MSH5-GPS2 complex

Organism: Homo sapiens

## Subunits
G protein pathway suppressor 2 (GPS2, UniProt Q13227). Suppresses G-protein- and mitogen-activated protein kinase-mediated signal transduction.
MutS protein homolog 4 (MSH4, UniProt O15457). Involved in meiotic recombination. Required for reciprocal recombination and proper segregation of homologous chromosomes at meiosis.
MutS protein homolog 5 (MSH5, UniProt O43196). Involved in meiotic recombination. Facilitate crossovers between homologs during meiosis (By similarity).